oleanolate 3-beta-D-glucuronoside-(3,1)-galactoside-28-glucoside (cpd25692) in ModelSEED biochemistry

formula C48H75O19, charge -1, mass 956.0; SMILES CC1(C)CC[C@]2(C(=O)O[C@@H]3O[C@H](CO)[C@@H](O)[C@H](O)[C@H]3O)CC[C@]3(C)C(=CC[C@@H]4[C@@]5(C)CC[C@H](O[C@@H]6O[C@H](C(=O)[O-])[C@@H](O)[C@H](O[C@@H]7O[C@H](CO)[C@H](O)[C@H](O)[C@H]7O)[C@H]6O)C(C)(C)[C@@H]5CC[C@]43C)[C@@H]2C1; InChIKey QZMAEZWZCGBZFK-AOJWCAIYSA-M

MetaCyc CPD-9464

Formed in:
- UDP-galactose + oleanolate 3-beta-D-glucuronoside-28-glucoside <=> UDP + H+ + oleanolate 3-beta-D-glucuronoside-(3,1)-galactoside-28-glucoside (rxn25292, EC 2.4.1.-)
- oleanolate 3-beta-D-glucuronoside-(3,1)-galactoside + UDP-GLUCOSE <=> UDP + oleanolate 3-beta-D-glucuronoside-(3,1)-galactoside-28-glucoside (rxn25293, EC 2.4.1.-)
- UDP-glucose + oleanolate 3-beta-D-glucuronoside-(3,1)-galactoside <=> UDP + oleanolate 3-beta-D-glucuronoside-(3,1)-galactoside-28-glucoside (rxn37388, EC 2.4.1.-)
- oleanolate 3-beta-D-glucuronoside-28-glucoside + UDP-D-galactopyranose <=> UDP + H+ + oleanolate 3-beta-D-glucuronoside-(3,1)-galactoside-28-glucoside (rxn46345)
Consumed in:
- oleanolate 3-beta-D-glucuronoside-(3,1)-galactoside-28-glucoside + UDP-GLUCOSE <=> UDP + H+ + oleanolate-3-beta-D-glucuronoside-(3,1)-galactoside-(4,1)-glucoside-28-glucoside (rxn25297, EC 2.4.1.-)
- UDP-glucose + oleanolate 3-beta-D-glucuronoside-(3,1)-galactoside-28-glucoside <=> UDP + H+ + oleanolate-3-beta-D-glucuronoside-(3,1)-galactoside-(4,1)-glucoside-28-glucoside (rxn37390, EC 2.4.1.-)